Etfb (MGI:MGI:106098)
GO-CAM causal activity model. Organism: Mus musculus.

Annotated activities:
- Etfb has electron transfer activity [author statement supported by traceable reference: PMID 8617498]
Other statements:
- Etfb (located in mitochondrion (part of brain)) [high throughput direct assay: PMID 14651853]
- Etfb (located in mitochondrion (part of heart)) [high throughput direct assay: PMID 14651853]
- Etfb (located in mitochondrion (part of liver)) [high throughput direct assay: PMID 14651853]
- Etfb (located in mitochondrion (part of metanephros)) [high throughput direct assay: PMID 14651853]
- Etfb (located in mitochondrion) [high throughput direct assay: PMID 18614015]
- Etfb (part of mitochondrial electron transfer flavoprotein complex) [author statement supported by traceable reference: PMID 8617498]